Reaction: pristanoyl-CoA = (2R)-pristanoyl-CoA
Mass and charge balanced.

The same reaction in each source database:
- BiGG: Pristanoyl-CoA; 2,6,10,14-tetramethylpentadecanoyl-CoA = (2R)-pristanoyl-CoA
- VMH: (2R)-pristanoyl-CoA => pristanoyl coa

Names: Alpha-Methylacyl Coenzyme A Racemase

Source identifiers: BiGG HMR_3491, VMH HMR_3491
MetaNetX MNXR158716
